NDC80+NUF2+SPC24+SPC25
Organism: Homo sapiens
Identifier: complex of O14777_Q8NBT2_Q9BZD4_Q9HBM1

Regulation collected from pathway and interaction resources:
- SKA1+SKA2+SKA3 complex activates NDC80+NUF2+SPC24+SPC25 [SIGNOR; PMID 22483620]
- SUGT1 (Protein SGT1 homolog) activates NDC80+NUF2+SPC24+SPC25 [SIGNOR; PMID 22869522]

Intercellular roles and location: intracellular